The Multidrug Resistance Exporter VanZ (VanZ) Family (TC 2.A.128)

Transporter Classification Database family. Class 2: Electrochemical Potential-driven Transporters; subclass 2.A: Porters (uniporters, symporters, antiporters).

The Multidrug Resistance Exporter VanZ (VanZ) Family The antibiotic resistance gene vanZ has been identified, and expression of vanZ conferred resistance to teicoplanin and dalbavancin in Streptococcus agalactiae (Lai et al. 2017). The bacterial proton motive force (PMF) represents a target, providing a comprehensive approach to controlling antimicrobial resistance (Yang et al. 2023).